Biosynthesis of siderophore group nonribosomal peptides in Rickettsia helvetica
Subsystem of Lesiczka2024 - Genome-scale metabolic model of Rickettsia helvetica (BioModels MODEL2404170002), a genome-scale metabolic model of Rickettsia helvetica. It holds 3 reactions and 1 gene.
The model assigns no subsystems; reactions are grouped by the KEGG pathway of their KEGG reaction, so a group may be only a fragment of its pathway.

1. Isochorismate synthase (ICHORS), EC 5.4.4.2
   Chorismate ⇌ Isochorismate  (cytosol)

2. Isochorismatase (ICHORT), EC 3.3.2.1
   H2O + Isochorismate → 2,3-Dihydro-2,3-dihydroxybenzoate + Pyruvate  (cytosol)

3. 2,3-dihydro-2,3-dihydroxybenzoate dehydrogenase (DHBD), EC 1.3.1.28
   2,3-Dihydro-2,3-dihydroxybenzoate + NAD+ ⇌ 2,3-Dihydroxybenzoate + H+ + NADH  (cytosol)
   Genes: Ir9_Rh_00299